Nitrogen Dioxide (part 2 of 2)
Homo sapiens, Comparative Toxicogenomics Database, MeSH D009585

- [Air Pollutants results in increased abundance of Nitrogen Dioxide] which affects the methylation of PIEZO1 gene (PMID 29935799)
- [[Vehicle Emissions results in increased abundance of Air Pollutants] which results in increased abundance of Nitrogen Dioxide] which affects the methylation of PIWIL2 gene (PMID 38573328)
- [Air Pollutants results in increased abundance of Nitrogen Dioxide] which affects the methylation of REC8 gene (PMID 38723642)
- [Air Pollutants results in increased abundance of Nitrogen Dioxide] which results in decreased methylation of RNF2 5' UTR (PMID 28843141)
- [[Vehicle Emissions results in increased abundance of Air Pollutants] which results in increased abundance of Nitrogen Dioxide] which results in increased expression of SFTPD protein (PMID 37141245)
- [[Vehicle Emissions results in increased abundance of Air Pollutants] which results in increased abundance of Nitrogen Dioxide] which affects the methylation of SKAP2 gene (PMID 38573328)
- [Air Pollutants results in increased abundance of Nitrogen Dioxide] which results in increased methylation of SLC25A28 gene (PMID 27448387)
- [Vehicle Emissions results in increased abundance of Nitrogen Dioxide] which results in increased methylation of SLC25A28 gene (PMID 27448387)
- [Air Pollutants results in increased abundance of Nitrogen Dioxide] which affects the methylation of SLC25A48 gene (PMID 38723642)
- SLCO1B1 gene SNP affects the susceptibility to [Air Pollutants results in increased abundance of Nitrogen Dioxide] (PMID 29681089)
- [[SOD1 protein results in increased metabolism of Hydrogen Peroxide] which results in increased oxidation of Nitrites] which results in increased chemical synthesis of Nitrogen Dioxide (PMID 19243126)
- [Air Pollutants results in increased abundance of Nitrogen Dioxide] which affects the methylation of SOD2 promoter (PMID 31220783)
- [[Air Pollutants results in increased abundance of Nitrogen Dioxide] which affects the methylation of SOD2 promoter] which affects the methylation of SOD2 promoter (PMID 31220783)
- [[Vehicle Emissions results in increased abundance of Soot] co-treated with [Air Pollutants results in increased abundance of [Sulfur Dioxide co-treated with Nitrogen Dioxide]]] results in increased expression of SOD3 mRNA (PMID 35736886)
- [Air Pollutants results in increased abundance of Nitrogen Dioxide] which affects the methylation of SP9 gene (PMID 38723642)
- [[Vehicle Emissions results in increased abundance of Air Pollutants] which results in increased abundance of Nitrogen Dioxide] which affects the methylation of SPSB4 gene (PMID 38573328)
- [Air Pollutants results in increased abundance of Nitrogen Dioxide] which affects the methylation of SYNE1 gene (PMID 38723642)
- [Air Pollutants results in increased abundance of Nitrogen Dioxide] which results in decreased methylation of THAP1 3' UTR (PMID 28843141)
- [[Vehicle Emissions results in increased abundance of Soot] co-treated with [Air Pollutants results in increased abundance of [Sulfur Dioxide co-treated with Nitrogen Dioxide]]] results in increased expression of TIMP1 mRNA (PMID 35736886)
- TNF gene polymorphism affects the susceptibility to Nitrogen Dioxide (PMID 20049212)
- TNF gene SNP results in increased susceptibility to [[Vehicle Emissions results in increased abundance of Air Pollutants] which results in increased abundance of Nitrogen Dioxide] (PMID 29624745)
- TOLLIP gene SNP results in increased susceptibility to [Air Pollutants results in increased abundance of Nitrogen Dioxide] (PMID 39009092)
- [Air Pollutants results in increased abundance of Nitrogen Dioxide] which results in decreased methylation of TPO gene (PMID 27448387)
- [Air Pollutants results in increased abundance of Nitrogen Dioxide] which results in increased expression of TPO mRNA (PMID 27448387)
- [Vehicle Emissions results in increased abundance of Nitrogen Dioxide] which results in decreased methylation of TPO gene (PMID 27448387)
- [Vehicle Emissions results in increased abundance of Nitrogen Dioxide] which results in increased expression of TPO mRNA (PMID 27448387)
- [Air Pollutants results in increased abundance of Nitrogen Dioxide] which results in increased methylation of TRMT10A (PMID 28843141)
- [Air Pollutants results in increased abundance of Nitrogen Dioxide] which affects the methylation of TXNDC15 gene (PMID 38723642)
- [Air Pollutants results in increased abundance of Nitrogen Dioxide] which affects the methylation of UCN gene (PMID 38723642)
- [Air Pollutants results in increased abundance of Nitrogen Dioxide] which affects the methylation of ZNF563 gene (PMID 29935799)
- [Air Pollutants results in increased abundance of Nitrogen Dioxide] which affects the methylation of ZNF621 promoter (PMID 35500859)

Effects on cell and tissue processes:
- [[Air Pollutants results in increased abundance of [Particulate Matter co-treated with Nitrogen Dioxide]] which affects arginine metabolic process] which affects the abundance of Arginine, in Serum (PMID 35091019)
- [[Air Pollutants results in increased abundance of [Particulate Matter co-treated with Nitrogen Dioxide]] which affects aspartate metabolic process] which affects the abundance of Aspartic Acid, in Serum (PMID 35091019)
- [Air Pollutants results in increased abundance of Nitrogen Dioxide] which affects B cell homeostasis, in B-Lymphocyte Subsets (PMID 33603036)
- [[Air Pollutants results in increased abundance of [Particulate Matter co-treated with Nitrogen Dioxide]] which affects beta-alanine metabolic process] which affects the abundance of Carnosine, in Serum (PMID 35091019)
- [[Air Pollutants results in increased abundance of [Particulate Matter co-treated with Nitrogen Dioxide]] which affects beta-alanine metabolic process] which affects the abundance of Uracil, in Serum (PMID 35091019)
- Nitrogen Dioxide results in decreased bone development, in Bone and Bones (PMID 25153026)
- [[[Vehicle Emissions results in increased abundance of Air Pollutants] which results in increased abundance of Nitrogen Dioxide] which results in increased cellular response to oxidative stress] which results in increased abundance of 8-epi-prostaglandin F2alpha, in Lung (PMID 37141245)
- [Air Pollutants results in increased abundance of Nitrogen Dioxide] which results in decreased cognition (PMID 28921105)
- [Air Pollutants results in increased abundance of Nitrogen Dioxide] which results in decreased cognition, in Brain (PMID 32269113, 33882496)
- Nitrogen Dioxide affects cytokine-mediated signaling pathway, in Blood (PMID 29114965)
- Nitrogen Dioxide affects cytokine production involved in immune response, in Serum (PMID 32000783)
- [Air Pollutants results in increased abundance of Nitrogen Dioxide] which affects DNA methylation (PMID 31387022)
- Nitrogen Dioxide affects DNA methylation, in Blood (PMID 29410382, 30819252)
- [Air Pollutants results in increased abundance of Nitrogen Dioxide] which affects DNA methylation on cytosine within a CG sequence, in Fetal Blood (PMID 27448387)
- [Air Pollutants results in increased abundance of Nitrogen Dioxide] which affects DNA methylation on cytosine within a CG sequence, in Placenta (PMID 38723642)
- [Air Pollutants results in increased abundance of Nitrogen Dioxide] which results in increased DNA methylation on cytosine within a CG sequence, in Placenta (PMID 29935799)
- [[Vehicle Emissions results in increased abundance of Air Pollutants] which results in increased abundance of Nitrogen Dioxide] which affects DNA methylation on cytosine within a CG sequence, in Fetal Blood (PMID 38573328)
- [Vehicle Emissions results in increased abundance of Nitrogen Dioxide] which affects DNA methylation on cytosine within a CG sequence, in Fetal Blood (PMID 27448387)
- Nitrogen Dioxide results in decreased epithelial cell-cell adhesion, in Nasal Mucosa, Cells, Cultured (PMID 39529574)
- [Nitrogen Dioxide results in decreased epithelial cell-cell adhesion] which results in increased transport of fluorescein isothiocyanate dextran, in Nasal Mucosa, Cells, Cultured (PMID 39529574)
- [Nitrogen Dioxide results in increased susceptibility to Oxygen deficiency] which results in decreased epithelial cell-cell adhesion, in Nasal Mucosa, Cells, Cultured (PMID 39529574)
- [[Nitrogen Dioxide results in increased susceptibility to Oxygen deficiency] which results in decreased epithelial cell-cell adhesion] which results in increased transport of fluorescein isothiocyanate dextran, in Nasal Mucosa, Cells, Cultured (PMID 39529574)
- [Oxygen deficiency results in increased susceptibility to Nitrogen Dioxide] which results in decreased epithelial cell-cell adhesion, in Nasal Mucosa, Cells, Cultured (PMID 39529574)
- [[Oxygen deficiency results in increased susceptibility to Nitrogen Dioxide] which results in decreased epithelial cell-cell adhesion] which results in increased transport of fluorescein isothiocyanate dextran, in Nasal Mucosa, Cells, Cultured (PMID 39529574)
- Nitrogen Dioxide affects gene expression, in Blood (PMID 29114965)
- [[Air Pollutants results in increased abundance of Nitrogen Dioxide] which affects glucose homeostasis] which affects the abundance of Blood Glucose, in Blood (PMID 32552747)
- Nitrogen Dioxide affects glucose metabolic process, in Serum (PMID 26166095)
- Nitrogen Dioxide affects heart contraction, in Heart (PMID 20595912)
- [Air Pollutants results in increased abundance of Nitrogen Dioxide] which results in decreased hemoglobin biosynthetic process, in Blood (PMID 28153527)
- [Air Pollutants results in increased abundance of Nitrogen Dioxide] which results in increased hypomethylation of CpG island, in Blood, Leukocytes (PMID 28843141)
- [[IL6 gene SNP affects the susceptibility to [[Air Pollutants results in increased abundance of Vehicle Emissions] which results in increased abundance of Nitrogen Dioxide]] which results in increased interleukin-6 production] which results in increased secretion of IL6 protein, in Blood (PMID 24056475)
- Nitrogen Dioxide results in decreased leukocyte homeostasis, in Leukocytes (PMID 30826618)
- [[Air Pollutants results in increased abundance of [Particulate Matter co-treated with Nitrogen Dioxide]] which affects L-phenylalanine metabolic process] which affects the abundance of Phenylalanine, in Serum (PMID 35091019)
- [[[Vehicle Emissions results in increased abundance of Air Pollutants] which results in increased abundance of Nitrogen Dioxide] which results in increased membrane lipid catabolic process] which results in increased abundance of 8-epi-prostaglandin F2alpha, in Urine (PMID 34417545)
- [Nitrogen Dioxide results in decreased mitochondrial DNA metabolic process] which affects the expression of ND1 mRNA, in Placenta, Mitochondria (PMID 26317635)
- [Air Pollutants results in increased abundance of Nitrogen Dioxide] which results in decreased motor behavior (PMID 28921105)
- Nitrogen Dioxide affects musculoskeletal movement, in Musculoskeletal System (PMID 29364820)
- [[[Vehicle Emissions results in increased abundance of Air Pollutants] which results in increased abundance of Nitrogen Dioxide] which results in increased negative regulation of cholesterol metabolic process] which results in decreased abundance of Cholesterol, HDL, in Serum (PMID 34417545)
- [Air Pollutants results in increased abundance of Nitrogen Dioxide] which results in increased negative regulation of telomere maintenance, in Leukocytes, Telomere (PMID 31393792)
- [Vehicle Emissions results in increased abundance of Nitrogen Dioxide] which results in increased negative regulation of telomere maintenance, in Leukocytes, Telomere (PMID 31393792)
- [Air Pollutants results in increased abundance of Nitrogen Dioxide] which results in decreased placenta blood vessel development, in Placenta (PMID 27384326)
- NOS2 gene SNP affects the susceptibility to [[Air Pollutants results in increased abundance of Nitrogen Dioxide] which results in increased positive regulation of inflammatory response], in Lung (PMID 37386634)
- [[Vehicle Emissions results in increased abundance of Air Pollutants] which results in increased abundance of Nitrogen Dioxide] which results in increased positive regulation of interleukin-10 production, in Serum (PMID 28669936)
- [[Vehicle Emissions results in increased abundance of Air Pollutants] which results in increased abundance of Nitrogen Dioxide] which results in increased positive regulation of interleukin-13 production, in Blood (PMID 28669936)
- [[Vehicle Emissions results in increased abundance of Air Pollutants] which results in increased abundance of Nitrogen Dioxide] which results in increased positive regulation of interleukin-6 production, in Serum (PMID 28669936)
- [[Vehicle Emissions results in increased abundance of Air Pollutants] which results in increased abundance of Nitrogen Dioxide] which results in increased positive regulation of tumor necrosis factor production, in Blood (PMID 28669936)
- [Air Pollutants results in increased abundance of Nitrogen Dioxide] which affects regulation of blood pressure, in Cardiovascular System (PMID 27219456)
- [Air Pollutants results in increased abundance of Nitrogen Dioxide] which affects regulation of blood pressure, in Cardiovascular System, Blood (PMID 33603036)
- [[Air Pollutants results in increased abundance of Nitrogen Dioxide] which affects regulation of cholesterol metabolic process] which affects the abundance of Cholesterol, in Serum (PMID 31622905)
- [[Air Pollutants results in increased abundance of Nitrogen Dioxide] which affects regulation of cholesterol metabolic process] which affects the abundance of Cholesterol, LDL, in Serum (PMID 31622905)
- [Air Pollutants results in increased abundance of Nitrogen Dioxide] which affects regulation of DNA methylation, in Spermatozoa (PMID 38559770)
- Nitrogen Dioxide affects regulation of gene expression, in Blood (PMID 22306530)
- [[Air Pollutants results in increased abundance of Nitrogen Dioxide] which affects regulation of glucose metabolic process] which affects the abundance of Blood Glucose, in Blood (PMID 32552747)
- [Air Pollutants results in increased abundance of Nitrogen Dioxide] which affects regulation of heart rate, in Heart, Autonomic Nervous System (PMID 28129768)
- Nitrogen Dioxide affects regulation of inflammatory response, in Respiratory System (PMID 18560490)
- [Air Pollutants results in increased abundance of Nitrogen Dioxide] which affects regulation of miRNA transcription, in Plasma (PMID 37037173)
- [Air Pollutants results in increased abundance of Nitrogen Dioxide] which affects regulation of mitochondrial DNA metabolic process, in Mitochondria (PMID 37192320)
- [Air Pollutants results in increased abundance of Nitrogen Dioxide] which affects regulation of systemic arterial blood pressure, in Blood Vessels (PMID 27015811)
- [Air Pollutants results in increased abundance of Nitrogen Dioxide] which affects regulation of T-helper 17 cell differentiation, in Th17 Cells (PMID 35287715)
- [Air Pollutants results in increased abundance of Nitrogen Dioxide] which affects regulation of T-helper 1 cell differentiation, in Th1 Cells (PMID 35287715)
- [Air Pollutants results in increased abundance of Nitrogen Dioxide] which affects regulation of T-helper 2 cell differentiation, in Th2 Cells (PMID 35287715)
- Nitrogen Dioxide results in decreased respiratory system process, in Lung (PMID 32000783)
- [[Vehicle Emissions results in increased abundance of Air Pollutants] which results in increased abundance of Nitrogen Dioxide] which results in decreased respiratory system process, in Lung (PMID 37141245)
- [Air Pollutants results in increased abundance of Nitrogen Dioxide] which results in increased response to oxidative stress, in Blood Vessels (PMID 27015811)
- [[Air Pollutants results in increased abundance of [Particulate Matter co-treated with Nitrogen Dioxide]] which affects serine family amino acid metabolic process] which affects the abundance of Choline, in Serum (PMID 35091019)
- [[Air Pollutants results in increased abundance of [Particulate Matter co-treated with Nitrogen Dioxide]] which affects serine family amino acid metabolic process] which affects the abundance of Serine, in Serum (PMID 35091019)
- [Air Pollutants results in increased abundance of Nitrogen Dioxide] which affects T cell homeostasis, in CD4-Positive T-Lymphocytes (PMID 33603036)
- [[Air Pollutants results in increased abundance of [Particulate Matter co-treated with Nitrogen Dioxide]] which affects uridine metabolic process] which affects the abundance of Uridine, in Serum (PMID 35091019)
